MNXR170556: reaction in the MetaNetX namespace

Reaction: an N-acyl-sphingoid base (MNXM1364139) + 1D-myo-inositol 1-phosphate (MNXM1364687) + H(+) (MNXM1) = an inositol-1-phosphoceramide (MNXM729777) + H2O (WATER)
Mass and charge balanced.

The same reaction in each source database:
- Rhea 55692: an inositol-1-phosphoceramide + H2O = 1D-myo-inositol 1-phosphate + an N-acyl-sphingoid base + H(+)
